SCH 51866
Homo sapiens, Comparative Toxicogenomics Database, MeSH C096501

Interactions in context:
- SCH 51866 inhibits the reaction [PDE7A protein results in increased hydrolysis of Cyclic AMP] (PMID 10618442)
- SCH 51866 inhibits the reaction [PDE7B protein results in increased hydrolysis of Cyclic AMP] (PMID 10814504)

Effects on cell and tissue processes:
- [NPPA protein co-treated with SCH 51866] results in increased cGMP biosynthetic process, in Retinal Pigment Epithelium, Cell Line (PMID 16943225)
